Organism: Burkholderia mallei (strain ATCC 23344)

Sub-pathway: N-acetyl-alpha-D-glucosamine 1-phosphate from alpha-D-glucosamine 6-phosphate (route II)
Step 2 of 2: Bifunctional protein GlmU, gene glmU (BMA3380), UniProt Q62EP0, EC 2.7.7.23, 2.3.1.157
  alpha-D-glucosamine 1-phosphate + acetyl-CoA = N-acetyl-alpha-D-glucosamine 1-phosphate + CoA + H(+) [RHEA:13725]
  N-acetyl-alpha-D-glucosamine 1-phosphate + UTP + H(+) = UDP-N-acetyl-alpha-D-glucosamine + diphosphate [RHEA:13509]
  Cofactors: Mg(2+)
  Location: Cytoplasm
  Function: Catalyzes the last two sequential reactions in the de novo biosynthetic pathway for UDP-N-acetylglucosamine (UDP-GlcNAc). The C-terminal domain catalyzes the transfer of acetyl group from acetyl coenzyme A to glucosamine-1-phosphate (GlcN-1-P) to produce N-acetylglucosamine-1-phosphate (GlcNAc-1-P), which is converted into UDP-GlcNAc by the transfer of uridine 5-monophosphate (from uridine 5-triphosphate), a reaction catalyzed by the N-terminal domain.
  Evidence for the pathway: by sequence model

Sub-pathway: UDP-N-acetyl-alpha-D-glucosamine from N-acetyl-alpha-D-glucosamine 1-phosphate
Step 1 of 1: Bifunctional protein GlmU, gene glmU (BMA3380), UniProt Q62EP0, EC 2.7.7.23, 2.3.1.157
  alpha-D-glucosamine 1-phosphate + acetyl-CoA = N-acetyl-alpha-D-glucosamine 1-phosphate + CoA + H(+) [RHEA:13725]
  N-acetyl-alpha-D-glucosamine 1-phosphate + UTP + H(+) = UDP-N-acetyl-alpha-D-glucosamine + diphosphate [RHEA:13509]
  Cofactors: Mg(2+)
  Location: Cytoplasm
  Evidence for the pathway: by sequence model

Pathway: UDP-N-acetyl-alpha-D-glucosamine biosynthesis (nucleotide-sugar biosynthesis) in Burkholderia mallei (strain ATCC 23344).
